FlpA regulon
Lactococcus lactis subsp. lactis Il1403, RegPrecise 3

Biological process: Heavy metal resistance
Effector: Oxygen
Regulator family: CRP
Regulator locus tag: L0239
Regulog: FlpA - Streptococcaceae
Regulator type: Transcription factor
Regulation mode: activator (repressor)
Size: 3 genes in 2 operons
Method: comparative genomics reconstruction; positions are relative to the first gene's start codon

Regulated operons:
- cadA-flpA. Site: TTCTTGATGGCTATCAATTT at -74 (score 5.8). Genes: cadA (L63697): Lead, cadmium, zinc and mercury transporting ATPase (EC:3.6.3.-); flpA (L0239): Heavy metal resistance transcriptional regulator FlpA, Crp family.
- copZ. Site: TTCTTGATGTAAATCAATGT at -88 (score 5.7). Genes: copZ (L134080): Copper chaperone.
